Organism: Burkholderia cenocepacia (strain HI2424)

Member: 3-demethoxyubiquinol 3-hydroxylase, gene coq7 (Bcen2424_0549), UniProt A0K476, EC 1.14.99.60
  a 5-methoxy-2-methyl-3-(all-trans-polyprenyl)benzene-1,4-diol + AH2 + O2 = a 3-demethylubiquinol + A + H2O [RHEA:50908]
  Cofactors: Fe cation
  Location: Cell membrane; Peripheral membrane protein
  Function: Catalyzes the hydroxylation of 2-nonaprenyl-3-methyl-6-methoxy-1,4-benzoquinol during ubiquinone biosynthesis.
  Evidence for the pathway: by sequence model
Member: 4-hydroxybenzoate octaprenyltransferase, gene ubiA (Bcen2424_0729), UniProt A0K4Q5, EC 2.5.1.39
  all-trans-octaprenyl diphosphate + 4-hydroxybenzoate = 4-hydroxy-3-(all-trans-octaprenyl)benzoate + diphosphate [RHEA:27782]
  Cofactors: Mg(2+)
  Location: Cell inner membrane; Multi-pass membrane protein
  Function: Catalyzes the prenylation of para-hydroxybenzoate (PHB) with an all-trans polyprenyl group. Mediates the second step in the final reaction sequence of ubiquinone-8 (UQ-8) biosynthesis, which is the condensation of the polyisoprenoid side chain with PHB, generating the first membrane-bound Q intermediate 3-octaprenyl-4-hydroxybenzoate.
  Evidence for the pathway: by sequence model
Member: Probable chorismate pyruvate-lyase, gene ubiC (Bcen2424_2346), UniProt A0K9B9, EC 4.1.3.40
  chorismate = 4-hydroxybenzoate + pyruvate [RHEA:16505]
  Location: Cytoplasm
  Evidence for the pathway: by sequence model
Member: Ubiquinone/menaquinone biosynthesis C-methyltransferase UbiE, gene ubiE (Bcen2424_2732), UniProt A0KAF5, EC 2.1.1.163, 2.1.1.201
  a 2-demethylmenaquinol + S-adenosyl-L-methionine = a menaquinol + S-adenosyl-L-homocysteine + H(+) [RHEA:42640]
  a 2-methoxy-6-(all-trans-polyprenyl)benzene-1,4-diol + S-adenosyl-L-methionine = a 5-methoxy-2-methyl-3-(all-trans-polyprenyl)benzene-1,4-diol + S-adenosyl-L-homocysteine + H(+) [RHEA:28286]
  Evidence for the pathway: by sequence model
Member: Ubiquinone biosynthesis O-methyltransferase, gene ubiG (Bcen2424_1038), UniProt A0K5L4, EC 2.1.1.222, 2.1.1.64
  a 3-demethylubiquinol + S-adenosyl-L-methionine = a ubiquinol + S-adenosyl-L-homocysteine + H(+) [RHEA:44380]
  a 3-(all-trans-polyprenyl)benzene-1,2-diol + S-adenosyl-L-methionine = a 2-methoxy-6-(all-trans-polyprenyl)phenol + S-adenosyl-L-homocysteine + H(+) [RHEA:31411]
  Function: O-methyltransferase that catalyzes the 2 O-methylation steps in the ubiquinone biosynthetic pathway.
  Evidence for the pathway: by sequence model

Pathway: ubiquinone biosynthesis (cofactor biosynthesis) in Burkholderia cenocepacia (strain HI2424).
